Hist1h2bm: innate immunity interactions
Curated in InnateDB. Organism: Mus musculus.

Eed physically associates with Hist1h2bm (physical association). coimmunoprecipitation, stem cell, embryo, PMID 24457600